Pathway figure: Proposed role for XIST under acute inflammation
Paper: Xist attenuates acute inflammatory response by female cells. Botros B. Shenoda, et al. Cell Mol Life Sci. ;78(1):299-316. PMC7501270, F8
Text mining of the figure suggests these Homo sapiens genes: XIST, XIC, IRF6, CHUK, IKBKB, NFKB1, IL6, RELA, RELB, REL, NFKB2

Caption: Data presented in this study show a protective role for Xist under acute inflammation by decreasing the nuclear migration of NF-kB in J774A.1 cells. The reciprocal regulation between Xist and the NF-κB pathway may explain, at least in part, a key function for XIST in the regulation of acute inflammatory responses in women.
